A compound

## Properties
  Formula: C21H23NO7
  Exact mass: 401.1475
  Mol weight: 401.41

## Reactions
  4'-O-Desmethyl-3-O-acetylpapaveroxine + H2O <=> this compound + Acetate (R11694, EC 3.1.1.105)
  this compound <=> Narcotoline hemiacetal (R11695)

## Pathways
  Isoquinoline alkaloid biosynthesis (map00950)
  Biosynthesis of secondary metabolites (map01110)

This compound is 4'-O-Desmethylpapaveroxine.
KEGG compound C21599

## Cross-references
  PubChem: 340125657
